MNXR170214: geranylgeranyl-diphosphate diphosphate-lyase (cyclizing, pseudolaradiene-forming)

Reaction: diphosphate (MNXM11) + pseudolaratriene (MNXM745405) = (2E,6E,10E)-geranylgeranyl diphosphate (MNXM728266)
Mass and charge balanced.
Compounds:
- diphosphate (MNXM11; chebi:33019), HO7P2, charge -3, SMILES [H]OP(=O)([O-])OP(=O)([O-])[O-]
- pseudolaratriene (MNXM745405; chebi:138050), C20H32, charge 0, SMILES CC(C)=CC/C=C(/C)[C@@H]1CC[C@@]2(C)CC=C(C)CC[C@H]12
- (2E,6E,10E)-geranylgeranyl diphosphate (MNXM728266; chebi:58756), C20H33O7P2, charge -3, SMILES CC(C)=CCC/C(C)=C/CC/C(C)=C/CC/C(C)=C/COP(=O)([O-])OP(=O)([O-])[O-]
EC numbers: 4.2.3.180 (pseudolaratriene synthase)

The same reaction in each source database:
- KEGG R11845 (geranylgeranyl-diphosphate diphosphate-lyase (cyclizing, pseudolaradiene-forming)): Geranylgeranyl diphosphate <=> Pseudolaratriene + Diphosphate
- MetaCyc RXN-18885: geranylgeranyl diphosphate => pseudolaratriene + diphosphate
- Rhea 54116: (2E,6E,10E)-geranylgeranyl diphosphate = pseudolaratriene + diphosphate
- ModelSEED rxn45000: Geranylgeranyl diphosphate = PPi + H+ + (1RS,3aSR,8aRS)-3a,6-dimethyl-1-(6-methylhepta-2,5-dien-2-yl)-1,2,3,3a,4,7,8,8a-octahydrohydroazulene
